Nuclear receptor subfamily 2 group E
Organism: Homo sapiens
Source: HGNC, mainclass

Members (2):
1. NR2E1, NR2E3